Automatic matches of the figure's words to Homo sapiens gene names (unchecked): TLR4, TIRAP, MAL, MYD88, IRAK1, IRAK4, TBK1, SOCS3, TRAF6, IL1B, IRF7, IRF3, TAB2, TAB3, TAB1

Caption: The signaling pathways of MD-2/TLR4 axis that lead to stimulating the immune responses. Through binding to MD-2 hydrophobic pockets, viral proteins activate the MD-2/TLR4 signaling axis. This interaction enables two cytoplasmic signaling domains; MyD88 via Toll–IL-1 receptor (TIR) domain-containing adaptor protein (TIRAP)/MyD88 adapter-like (Mal), and TIR domain-containing adaptor-inducing interferon-β (TRIF) via TRIF-related adaptor molecule (TRAM). The MyD88/TIRAP pathway uses the members of IL-1 receptor-associated kinases 1 and 6 (IRAK1/4), TNF receptor-associated factor 6 (TRAF6), and transforming growth factor beta-activated kinase 1 (TAK1) complex to activate two transcription factors; nuclear factor kappa B (NF-kB), through the I kappa B kinase (IKK) complex, and activator protein-1 (AP-1), through the mitogen-activated protein kinases (MAPK). Both NF-kB and AP-1 regulates gene expression in response to pathogen infections and controls cytokines expression. On the other side, the TRIF/TRAM pathway activates the transcription factor interferon regulatory factor 3 (IRF3) and IRF7, through TANK binding kinase 1 (TBK1), that is involved in the regulation of innate immune responses [,,]. JNK, c-jun n-terminal kinase; ERK, extracellular signal-regulated kinase.
Paper: Antiviral and Immunomodulatory Effects of Phytochemicals from Honey against COVID-19: Potential Mechanisms of Action and Future Directions. Mohammad A. I. Al-Hatamleh, et al. Molecules. 2020 Nov;25(21):0. PMC7672575, F5
Pathway figure: Signaling pathways of MD-2/TLR4 axis that lead to stimulating the immune responses
